# visinin-like protein 1
KEGG ortholog K19936
Symbol: VSNL1

[Functional classification]
KEGG Orthology (KO) > Brite Hierarchies > Protein families: genetic information processing > Membrane trafficking
KEGG Orthology (KO) > Brite Hierarchies > Protein families: signaling and cellular processes > Domain-containing proteins not elsewhere classified
Membrane trafficking > Exocytosis > Calcium ion-dependent exocytosis > Others
Domain-containing proteins not elsewhere classified > EF-hand domain-containing proteins > Calcium binding proteins

[Genes in model organisms]
Homo sapiens (human): VSNL1
Mus musculus (house mouse): Vsnl1
Rattus norvegicus (rat): Vsnl1
Danio rerio (zebrafish): vsnl1a, vsnl1b

[References]
Zhao CJ et al. Neuronal Ca2+ sensor VILIP-1 leads to the upregulation of functional alpha4beta2 nicotinic acetylcholine receptors in hippocampal neurons. Mol Cell Neurosci 40:280-92 (2009) PMID:19063970
